KLC3 (kinesin light chain 3)
Signalling relations curated in SPIKE. Organism: Homo sapiens.

Interacts with: YWHAZ [PMID 15161933]; YWHAG (IP) [PMID 17353931]